Complex: KDM6A-RNF114 complex
Species: Homo sapiens
Database: CORUM
Description: The histone H3K27 demethylase KDM6A (UTX) binds to the E3 ligase RNF114 to ubiquitinate phosphoglycerate dehydrogenase (PHGDH), the rate limiting enzyme for de novo serine synthesis. Ubiquitination induces the proteasomal degradation of PHGDH and thus suppresses circulating serine levels. (PMID:35788583)
Synonyms: UTX-RNF114 complex
Functions: protein ubiquitination; positive regulation of proteasomal ubiquitin-dependent protein catabolic process
Cell line: HEK293T cells
Purification: anti bait coimmunoprecipitation
Reference: PMID 35788583

Subunits (2):
- KDM6A (lysine demethylase 6A): Lysine-specific demethylase 6A
- RNF114 (ring finger protein 114): E3 ubiquitin-protein ligase RNF114
